Photosynthesis (SABIO-RK pathway)
Class: Energy Metabolism

1. H+ + NADPH + Dibromothymoquinone <-> NADP+ + Dibromothymohydroquinone
   ferredoxin---NADP+ reductase (EC 1.18.1.2): Spinacia oleracea PETH (P00455)
   inhibitors (-): Cd2+